Target: FLI1
Organism: Homo sapiens
Identifier: Q01543
Protein name: Friend leukemia integration 1 transcription factor

Regulation collected from pathway and interaction resources:
- PRKCD (Protein kinase C delta type) inhibits FLI1 [PhosphoSite, REACH, RLIMS-P, SIGNOR, Sparser, iPTMnet; PMID 19158279, 21321929, 22591006, 24058639, 25707716, 22829238, 24708674, 26055516]
- CREB1 (Cyclic AMP-responsive element-binding protein 1) activates FLI1 [SPIKE; PMID 20864035]
- CREBBP+EP300 complex inhibits FLI1 [SIGNOR; PMID 21321929]
- EP300 (Histone acetyltransferase p300) activates FLI1 [SIGNOR; PMID 24058639]
- HDAC1 (Histone deacetylase 1) activates FLI1 [SIGNOR; PMID 24058639]
- KAT2B (Histone acetyltransferase KAT2B) acts on FLI1 [BioGRID, iPTMnet; PMID 17884818]
- KLF1 (Krueppel-like factor 1) inhibits FLI1 [HPRD, SIGNOR, Wang; PMID 12556498]
- Signalling regulators without a cited paper, each activates FLI1: TGFB1 [Wang]
- Signalling regulators without a cited paper, each acts on FLI1: TGFBR2 [PhosphoPoint]
- FLI1 (Friend leukemia integration 1 transcription factor) induces transcription of FLI1 [ExTRI, NTNU.Curated, TRRUST, DoRothEA confidence D; PMID 10975680, 11991951, 12556498, 16206264, 16829517, 17606295, 17720906, 19001092, 19829305, 20110178, 24058639, 24727028, 9764825, 9858537]
- SPI1 (Transcription factor PU.1) induces transcription of FLI1 [ExTRI, GEREDB, PAZAR, RegNetwork, SIGNOR, TFactS, TRED, TRRUST, DoRothEA confidence A; PMID 10523830, 23056458, 9858537]
- ELF1 (ETS-related transcription factor Elf-1) induces transcription of FLI1 [ExTRI, NTNU.Curated, TRRUST, DoRothEA confidence D; PMID 17606295, 19829305]
- ETS1 (Protein C-ets-1) induces transcription of FLI1 [ARACNe-GTEx, ExTRI, NTNU.Curated, PAZAR, TRRUST, DoRothEA confidence A; PMID 11991951, 19829305]
- ETV6 (Transcription factor ETV6) induces transcription of FLI1 [ExTRI, GOA, NTNU.Curated; PMID 17606295, 19829305]
- ETS2 (Protein C-ets-2) induces transcription of FLI1 [ExTRI, HOCOMOCO, NTNU.Curated, RegNetwork, TRED, TRRUST, DoRothEA confidence A; PMID 19829305]
- ETV2 (ETS translocation variant 2) induces transcription of FLI1 [ExTRI, SIGNOR; PMID 24727028]
- FOXP3 (Forkhead box protein P3) regulates transcription of FLI1 [HTRIdb; PMID 20554955]
- GATA1 (Erythroid transcription factor) induces transcription of FLI1 [HOCOMOCO, SIGNOR, TRRUST, DoRothEA confidence C; PMID 10523830]
- KDM6A (Lysine-specific demethylase 6A) represses transcription of FLI1 [SIGNOR; PMID 29736013]
- LMO2 (Rhombotin-2) induces transcription of FLI1 [NTNU.Curated; PMID 20676125]
- hsa-miR-145 targets the mRNA of FLI1 [miRTarBase; PMID 20382729, 20737575, 21217773, 27304058]
- hsa-miR-26a-1* targets the mRNA of FLI1 [miRTarBase; PMID 33843426]
- hsa-miR-26a-5p targets the mRNA of FLI1 [miRTarBase; PMID 33843426]
- Phosphorylation at Thr312 by PRKCD [PhosphoSite, REACH, RLIMS-P, SIGNOR, Sparser; PMID 19158279, 21321929, 22829238, 24058639, 24708674, 25707716, 26055516]
- Deacetylation at Lys380 by HDAC1 [SIGNOR; PMID 24058639]
- Binding partners, no direction known: ERG [HPRD, InnateDB; PMID 9681824]; ETV6 [HPRD, Lit-BM-17; PMID 9651344]; SMAD9 [HPRD, SPIKE; PMID 15231748, 16189514]

Intercellular roles and location: intracellular